# eukaryotic translation initiation factor 2-alpha kinase 2
KEGG ortholog K16195
Symbol: EIF2AK2
EC: 2.7.11.1

Pathways
  Integrated stress response (ISR) signaling pathway (map04156)
  Necroptosis (map04217)
  Alzheimer disease (map05010)
  Hepatitis C (map05160)
  Measles (map05162)
  Influenza A (map05164)
  Human papillomavirus infection (map05165)
  Kaposi sarcoma-associated herpesvirus infection (map05167)
  Herpes simplex virus 1 infection (map05168)
  Epstein-Barr virus infection (map05169)
  Coronavirus disease - COVID-19 (map05171)
  Viral carcinogenesis (map05203)

Diseases
  Primary dystonia (H00831)
  Developmental delay, leukoencephalopathy, and neurologic decompensation (H02457)

Functional classification
  KEGG Orthology (KO) > Brite Hierarchies > Protein families: metabolism > Protein kinases
  KEGG Orthology (KO) > Brite Hierarchies > Protein families: metabolism > Protein phosphatases and associated proteins
  KEGG Orthology (KO) > Brite Hierarchies > Protein families: genetic information processing > Messenger RNA biogenesis
  Enzymes > 2. Transferases > 2.7  Transferring phosphorus-containing groups > 2.7.11  Protein-serine/threonine kinases > 2.7.11.1  non-specific serine/threonine protein kinase
  Protein kinases > Serine/threonine kinases: Other > PEK family [OT]
  Protein phosphatases and associated proteins > Protein serine/threonine phosphatases > Phosphoprotein phosphatases (PPPs) > Protein phosphatase-1 > PP1-interacting proteins (PIPs)
  Messenger RNA biogenesis > Eukaryotic type > mRNA surveillance and transport factors > mRNA cycle factors > P-body specific factors

Genes in model organisms
  Homo sapiens (human): EIF2AK2
  Mus musculus (house mouse): Eif2ak2
  Rattus norvegicus (rat): Eif2ak2
  Danio rerio (zebrafish): eif2ak2

Cross-references
  GO: 0004694

References
  Meurs E et al. Molecular cloning and characterization of the human double-stranded RNA-activated protein kinase induced by interferon. Cell 62:379-90 (1990) PMID:1695551
